# Transferred to 5.4.4.2
EC 5.4.99.6
Class: Isomerases > Intramolecular transferases > Transferring other groups

Comment:
Transferred entry: isochorismate synthase. Now EC 5.4.4.2, isochorismate synthase

History:
EC 5.4.99.6 created 1972, deleted 2003
